Boehm2014 - isoform-specific dimerization of pSTAT5A and pSTAT5B (BioModels BIOMD0000000591, file Model_Fig5D.xml)

Compartments: cyt (size 1.4); nuc (size 0.45)

Species
- STAT5A: in cyt; initial 143.867
- STAT5B: in cyt; initial 63.7332
- pApB: in cyt; initial 0
- pApA: in cyt; initial 0
- pBpB: in cyt; initial 0
- pAFull: in cyt; initial 0; fixed
- sp: in cyt; initial 0.107; fixed
- pBFull: in cyt; initial 0; fixed
- rAFull: in cyt; initial 21.2893; fixed
- ptotFull: in cyt; initial 0; fixed
- nucpApA: in nuc; initial 0
- nucpApB: in nuc; initial 0
- nucpBpB: in nuc; initial 0

Reactions
1. reaction1: 2 STAT5A => pApA
   modifier: STAT5A
   rate = cyt * Function_for_reaction1(time, Epo_degradation_BaF3, STAT5A, cyt, k_phos)
2. reaction2: STAT5A + STAT5B => pApB
   modifiers: STAT5A, STAT5B
   rate = cyt * Function_for_reaction2(time, Epo_degradation_BaF3, STAT5A, STAT5B, cyt, k_phos)
3. reaction3: 2 STAT5B => pBpB
   modifier: STAT5B
   rate = cyt * Function_for_reaction3(time, Epo_degradation_BaF3, STAT5B, cyt, k_phos)
4. reaction4: pApA => nucpApA
   modifier: pApA
   rate = k_imp_homo * pApA
5. reaction5: pApB => nucpApB
   modifier: pApB
   rate = k_imp_hetero * pApB
6. reaction6: pBpB => nucpBpB
   modifier: pBpB
   rate = k_imp_homo * pBpB
7. reaction7: nucpApA => 2 STAT5A
   modifier: nucpApA
   rate = k_exp_homo * nucpApA
8. reaction8: nucpApB => STAT5A + STAT5B
   modifier: nucpApB
   rate = k_exp_hetero * nucpApB
9. reaction9: nucpBpB => 2 STAT5B
   modifier: nucpBpB
   rate = k_exp_homo * nucpBpB

Rules and equations
- pAFull = 100 * (2 * sp * pApA + pApB) / (2 * sp * pApA + sp * STAT5A + pApB)
- pBFull = 100 * (2 * (1 - sp) * pBpB + pApB) / (2 * (1 - sp) * pBpB + (1 - sp) * STAT5B + pApB)
- rAFull = 100 * (2 * sp * pApA + sp * STAT5A + pApB) / (2 * sp * pApA + 2 * (1 - sp) * pBpB + 2 * pApB + sp * STAT5A + (1 - sp) * STAT5B)
- ptotFull = (rAFull * pAFull + (100 - rAFull) * pBFull) / 100

Functions
- Function_for_reaction1("Boehm2014 - isoform-specific dimerization of pSTAT5A and pSTAT5B", Epo_degradation_BaF3, STAT5A, cyt, k_phos) = 1.25e-07 * STAT5A^2 * k_phos * exp((-Epo_degradation_BaF3) * "Boehm2014 - isoform-specific dimerization of pSTAT5A and pSTAT5B") / cyt
- Function_for_reaction3("Boehm2014 - isoform-specific dimerization of pSTAT5A and pSTAT5B", Epo_degradation_BaF3, STAT5B, cyt, k_phos) = 1.25e-07 * STAT5B^2 * k_phos * exp((-Epo_degradation_BaF3) * "Boehm2014 - isoform-specific dimerization of pSTAT5A and pSTAT5B") / cyt
- Function_for_reaction2("Boehm2014 - isoform-specific dimerization of pSTAT5A and pSTAT5B", Epo_degradation_BaF3, STAT5A, STAT5B, cyt, k_phos) = 1.25e-07 * STAT5A * STAT5B * k_phos * exp((-Epo_degradation_BaF3) * "Boehm2014 - isoform-specific dimerization of pSTAT5A and pSTAT5B") / cyt

Parameters
Epo_degradation_BaF3 = 0.0269765; k_exp_hetero = 1.00097e-05; k_exp_homo = 0.00617238; k_imp_hetero = 0.0163702; k_imp_homo = 96807.7; k_phos = 15767.6; ratio = 0.693

Initial assignments
- STAT5A = 207.6 * ratio
- STAT5B = 207.6 - 207.6 * ratio